Kinetic measurements of one enzymatic reaction
Homo sapiens: pseudouridine 5'-phosphatase (EC 3.1.3.96), PUDP (Q08623). Source: HDHD1, which is often deleted in X-linked ichthyosis, encodes a pseudouridine-5'-phosphatase (PMID 20722631).
  - forward direction; tissue brain; cofactor Mg2+; recombinant; 30 °C; kcat/Km(Pseudouridine 5'-phosphate) 4.2e+06 M^-1 s^-1, kcat 1.59 s^-1, Km(Pseudouridine 5'-phosphate) 3.8e-07 M, concentration(Mg2+) 0.001 M
  - forward direction; tissue brain; cofactor Mg2+; recombinant; 30 °C; Km(Pseudouridine 5'-phosphate) 3e-07 M, concentration(Mg2+) 0.001 M
  - forward direction; tissue erythrocyte; cofactor Mg2+; 30 °C; Km(Pseudouridine 5'-phosphate) 8e-07 M, Vmax 1.167e-07 mol s^-1 g^-1, concentration(Mg2+) 0.001 M

Reaction: H2O + Pseudouridine 5'-phosphate <-> Phosphate + Pseudouridine (SABIO-RK)